Unfolded Protein Response in Sarcomas: From Proteostasis to Therapy Resistance
The Unfolded Protein Response in Sarcomas: From Proteostasis to Therapy Resistance. Elizabeta Ilieva, et al. Cancers (Basel). 2025 Nov;17(21). PMC12606766, F2

Diagram of Unfolded Protein Response (UPR)-mediated signaling in tumor cells, highlighting how IRE1 (inositol-requiring enzyme 1), PERK (double-stranded RNA-activated protein kinase (PKR)–like ER kinase), and ATF6 (activating transcription factor 6) pathways facilitate cancer survival, progression and resistance to treatment. XBP1s (X-box binding protein 1 spliced) upregulates SCD1 (stearoyl-CoA desaturase 1), to prevent lipotoxic stress, stimulates the hexosamine biosynthetic pathway (HBP) to support survival under starvation, and cooperates with HIF1α (hypoxia inducible-factor 1 alpha) to sustain cell survival under hypoxia. Regulated IRE1-dependent decay (RIDD) aids adaptation to nutrient deprivation, while ATF6 upregulates PLA2G4A (cytosolic phospholipase A2)-mediated arachidonic acid metabolism, to promote resistance to ferroptotic cell death. During invasion and metastasis, PERK drives epithelial–mesenchymal transition (EMT) and metastasis through cytoskeletal remodeling, while XBP1s induces EMT by downregulating E-cadherin and upregulating N-cadherin and upregulates MMP9 to support extracellular matrix remodeling and invasion. Moreover, IRE1 directly interacts with filamin A to enhance invasiveness. To promote angiogenesis, ATF4 (activating transcription factor 4), XBP1s and ATF6 upregulate VEGF-A, while IRE1 augments IL6 (interleukin 6) and IL8 (interleukin 8) expression. Chemoresistance involves all three branches: PERK promotes multidrug resistance, while XBP1s enhances drug efflux via ABCB1 (ABC subfamily B member 1), ABCC1 (alias, MRP1, multidrug resistance-associated protein 1—through SREBP1 (sterol regulatory element-binding protein 1)) and ABCG2 (ABC subfamily G member 2). AFT6 contributes to radio- and chemoresistance, while BiP (binding immunoglobulin protein) drives chemoresistance by regulating fatty acid synthesis, mitochondrial transportation and oxidation. Finally, UPR activation fosters immune evasion, as XBP1s drives a tolerogenic tumor microenvironment via cholesterol-rich small extracellular vesicles, while transmissible ER stress (TERS) reprograms myeloid dendritic cells and macrophages to produce tumorigenic and pro-inflammatory cytokines and suppress T-cell responses

Automatic matches of the figure's words to Homo sapiens gene names (unchecked): ATF4, XBP1, CDH2, VEGFA, HIF1A, CDH1, MMP9, ATF6, IL6, PLA2G4A, ABCB1, ABCG2, ABCC1
